1-(acetyloxy)-3,5,6,6a,7,8,9,10-octahydro-10-hydroxy-7,8-dimethyl-7-(3-methylpenta-2,4-dien-1-yl)naphtho(1,8a-c)furan-3,5-diyl dibutanoate
Mus musculus, Comparative Toxicogenomics Database, MeSH C548433

Effects on cell and tissue processes:
- 1-(acetyloxy)-3,5,6,6a,7,8,9,10-octahydro-10-hydroxy-7,8-dimethyl-7-(3-methylpenta-2,4-dien-1-yl)naphtho(1,8a-c)furan-3,5-diyl dibutanoate results in increased positive regulation of cell death, in Skin, Cell Line, Tumor (PMID 25452174)
- 1-(acetyloxy)-3,5,6,6a,7,8,9,10-octahydro-10-hydroxy-7,8-dimethyl-7-(3-methylpenta-2,4-dien-1-yl)naphtho(1,8a-c)furan-3,5-diyl dibutanoate results in increased positive regulation of cell death, in Tumor Cells, Cultured (PMID 25452174)
